Reaction: 2 Fe(II)-[cytochrome b5] (MNXM1090125) + episterol (MNXM1370094) + O2 (MNXM735438) = 2 Fe(III)-[cytochrome b5] (MNXM1090126) + 5-dehydroepisterol (MNXM1370323) + 2 H2O (WATER)
Not balanced or not checked.
Compounds:
- Fe(II)-[cytochrome b5] (MNXM1090125; rheaG:10438)
- episterol (MNXM1370094; chebi:23929), C28H46O, charge 0, SMILES C=C(CC[C@@H](C)[C@H]1CC[C@H]2C3=CC[C@H]4C[C@@H](O)CC[C@]4(C)[C@H]3CC[C@]12C)C(C)C
- O2 (MNXM735438; chebi:15379), O2, charge 0, SMILES O=O
- Fe(III)-[cytochrome b5] (MNXM1090126; rheaG:10439)
- 5-dehydroepisterol (MNXM1370323; chebi:52972), C28H44O, charge 0, SMILES C=C(CC[C@@H](C)[C@H]1CC[C@H]2C3=CC=C4C[C@@H](O)CC[C@]4(C)[C@H]3CC[C@]12C)C(C)C
- H2O (WATER; mnx:WATER), H2O, charge 0, SMILES [H]O[H]

The same reaction in each source database:
- Rhea: episterol + 2 Fe(II)-[cytochrome b5] + O2 + 2 H(+) = 5-dehydroepisterol + 2 Fe(III)-[cytochrome b5] + 2 H2O

Names: Delta(7)-sterol 5(6)-desaturase
EC numbers: 1.14.19.20 (Delta(7)-sterol 5(6)-desaturase)
Source identifiers: Rhea 46560
MetaNetX MNXR168903
